# TRAIP mutation
KEGG variant 10293v1, Homo sapiens
Type: 
Gene: TRAIP  TRAF interacting protein

Variations
- mutations; OmimVar: 605958

Networks
- DNA replication (nt06509)

Diseases
- Seckel syndrome (H00992)

References
- Harley ME et al. TRAIP promotes DNA damage response during genome replication and is mutated in primordial dwarfism. Nat Genet 48:36-43 (2016) doi:10.1038/ng.3451
